Organism: Canis lupus familiaris
Source: CORUM
Purification: affinity chromatography technologies
Reference: PMID 7916687

Subunits (4):
- SSR1 (signal sequence receptor subunit 1): Translocon-associated protein subunit alpha
- SSR2 (signal sequence receptor subunit 2): Translocon-associated protein subunit beta
- SSR3 (signal sequence receptor subunit 3): Translocon-associated protein subunit gamma
- SSR4 (signal sequence receptor subunit 4): Translocon-associated protein subunit delta

Complex: Translocon-associated protein (TRAP) complex
TRAP complex regulates the retention of ER resident proteins. Since SSR4 and SSR3 from dog were not available in the UniProt database at the time of annotation, the orthologous human protein was used.
Functions: intracellular protein transport; protein targeting; protein transport; calcium ion binding; endoplasmic reticulum
